β-phosphoglucomutase (Putative beta-phosphoglucomutase, ycjU, UniProt P77366)

Organism: Escherichia coli K-12
EC: 5.4.2.6

Reactions catalysed
β-D-Glucose 6-phosphate => β-D-glucose 1-phosphate

Function
Involved in beta-phosphoglucomutase activity. Reversible transformation of glucose 6-phosphate and beta-glucose 1-phosphate.